Regulator: SMAD7 (SMAD family member 7)
Species: Homo sapiens
Database: CollecTRI2
Regulator class: DNA-binding transcription factor
Content: signed links from curated resources and from text mining of abstracts (ExTRI2); counts in brackets are statements of an increase or a decrease

Activated targets (72):
- ACVR1B (activin A receptor type 1B): ExTRI2; PMID 10828018
- AREG (amphiregulin): ExTRI2; PMID 14633701
- ATM (ATM serine/threonine kinase): ExTRI2 (3 up, 0 down); PMID 25063542, 17172861
- AXIN2 (axin 2): ExTRI2; PMID 24584437
- BCL2 (BCL2 apoptosis regulator): ExTRI2 (3 up, 0 down); PMID 32871042, 28163383, 15708859
- BCL2L1 (BCL2 like 1): ExTRI2; PMID 36291778
- BCL2L11 (BCL2 like 11): ExTRI2, GEREDB; PMID 15708859
- BECN1 (beclin 1): ExTRI2; PMID 28163383
- CASP8 (caspase 8): ExTRI2, NTNU Curated (6 up, 0 down); PMID 23255602
- CCL20 (C-C motif chemokine ligand 20): ExTRI2 (4 up, 0 down); PMID 28453765, 29212174
- CCND2 (cyclin D2): ExTRI2; PMID 24639504
- CDC25A (cell division cycle 25A): ExTRI2; PMID 24556688
- CDH1 (cadherin 1): ExTRI2 (3 up, 0 down); PMID 24887517, 25333457, 16333029, 18992195, 17469181
- CDH5 (cadherin 5): ExTRI2; PMID 26807862
- CHRD (chordin): GEREDB; PMID 18359614
- CKM (creatine kinase, M-type): ExTRI2 (2 up, 0 down); PMID 31097718
- EGFR (epidermal growth factor receptor): ExTRI2; PMID 26055326
- EPHB1 (EPH receptor B1): ExTRI2; PMID 16159429
- FABP7 (fatty acid binding protein 7): ExTRI2; PMID 35695814
- FASLG (Fas ligand): ExTRI2; PMID 16166221
- FSHB (follicle stimulating hormone subunit beta): ExTRI2, NTNU Curated (3 up, 0 down); PMID 15707600, 14701940, 12606325
- GSK3B (glycogen synthase kinase 3 beta): ExTRI2; PMID 15684397
- HDAC6 (histone deacetylase 6): ExTRI2 (2 up, 0 down); PMID 32888405
- HK2 (hexokinase 2): ExTRI2; PMID 35798352
- ID2 (inhibitor of DNA binding 2): ExTRI2; PMID 24343358
- ID3 (inhibitor of DNA binding 3): ExTRI2; PMID 24343358
- ID4 (inhibitor of DNA binding 4): ExTRI2; PMID 24343358
- IFNG (interferon gamma): ExTRI2 (3 up, 0 down); PMID 14988821, 24480808, 30315770
- IGKV3D-20 (immunoglobulin kappa variable 3D-20): ExTRI2; PMID 19913614
- IKBKB (inhibitor of nuclear factor kappa B kinase subunit beta): ExTRI2 (3 up, 0 down); PMID 26859364
- IL22RA2 (interleukin 22 receptor subunit alpha 2): ExTRI2 (2 up, 0 down); PMID 37211203
- IL6 (interleukin 6): ExTRI2, NTNU Curated (2 up, 1 down); PMID 12672795, 27861825, 17475816, 30315770
- ITGA5 (integrin subunit alpha 5): ExTRI2; PMID 35695814
- JUN (Jun proto-oncogene, AP-1 transcription factor subunit): ExTRI2 (2 up, 0 down); PMID 32888405
- KLF10 (KLF transcription factor 10): ExTRI2; PMID 15950619
- KRT16 (keratin 16): ExTRI2 (2 up, 0 down); PMID 28580633
- KRT8 (keratin 8): ExTRI2; PMID 14633701
- LDLR (low density lipoprotein receptor): ExTRI2; PMID 27693511
- LEF1 (lymphoid enhancer binding factor 1): ExTRI2, TFactS; PMID 15684397
- MAP2K3 (mitogen-activated protein kinase kinase 3): ExTRI2; PMID 12589052
- MAPK14 (mitogen-activated protein kinase 14): ExTRI2 (4 up, 0 down); PMID 16775010, 12538652, 15684397, 16407850, 12589052
- MAPK8 (mitogen-activated protein kinase 8): ExTRI2 (2 up, 0 down); PMID 11477069
- MIR520H (microRNA 520h): ExTRI2; PMID 34912799
- MMP1 (matrix metallopeptidase 1): ExTRI2, NTNU Curated; PMID 11502752, 16407850
- MMP13 (matrix metallopeptidase 13): ExTRI2 (4 up, 1 down); PMID 11502752, 33588941, 25811233, 16407850
- MYOD1 (myogenic differentiation 1): ExTRI2; PMID 16880533, 27501834, 19995910
- NET1 (neuroepithelial cell transforming 1): ExTRI2; PMID 20547485
- NFKBIA (NFKB inhibitor alpha): ExTRI2, NTNU Curated (4 up, 4 down); PMID 14600158, 28988741, 15788474, 15705182
- OLFML3 (olfactomedin like 3): ExTRI2; PMID 35695814
- PDGFB (platelet derived growth factor subunit B): ExTRI2; PMID 16308570
- PDK1 (pyruvate dehydrogenase kinase 1): ExTRI2; PMID 17327236
- PECAM1 (platelet and endothelial cell adhesion molecule 1): ExTRI2; PMID 26807862
- POU5F1 (POU class 5 homeobox 1): ExTRI2; PMID 34948395
- PPM1G (protein phosphatase, Mg2+/Mn2+ dependent 1G): ExTRI2; PMID 32971298
- PROC (protein C, inactivator of coagulation factors Va and VIIIa): ExTRI2; PMID 12407115
- PTGS2 (prostaglandin-endoperoxide synthase 2): ExTRI2; PMID 27780942
- PTHLH (parathyroid hormone like hormone): ExTRI2; PMID 17332363
- RELA (RELA proto-oncogene, NF-kB subunit): ExTRI2 (2 up, 0 down); PMID 10652273, 26303523
- SCARB1 (scavenger receptor class B member 1): ExTRI2; PMID 27693511
- SDC1 (syndecan 1): ExTRI2; PMID 27693511
- SLC2A1 (solute carrier family 2 member 1): ExTRI2; PMID 35798352
- SMURF1 (SMAD specific E3 ubiquitin protein ligase 1): ExTRI2; PMID 32871042
- STAT3 (signal transducer and activator of transcription 3): ExTRI2 (5 up, 1 down); PMID 36291778, 34026434, 28874583
- TBX21 (T-box transcription factor 21): ExTRI2; PMID 14988821
- TBXT (T-box transcription factor T): GEREDB; PMID 18359614
- TGM1 (transglutaminase 1): NTNU Curated; PMID 11180003
- THBS1 (thrombospondin 1): ExTRI2; PMID 15253713
- TIMP3 (TIMP metallopeptidase inhibitor 3): ExTRI2 (2 up, 2 down); PMID 22819866, 23468994, 26496995
- TM4SF5 (transmembrane 4 L six family member 5): ExTRI2; PMID 22292774
- TP53 (tumor protein p53): ExTRI2; PMID 17172861
- TXN (thioredoxin): ExTRI2; PMID 15150118
- ZFP42 (ZFP42 zinc finger protein): ExTRI2; PMID 34948395

Repressed targets (140):
- ACAN (aggrecan): ExTRI2 (0 up, 2 down); PMID 25811233, 33588941
- ACTA1 (actin alpha 1, skeletal muscle): ExTRI2 (5 up, 7 down); PMID 24887517, 33867340, 20628268, 15525471, 21054221, 18192325, 33940030, 18992195 and 6 more
- ACTA2 (actin alpha 2, smooth muscle): ExTRI2, NTNU Curated (0 up, 6 down); PMID 17303001, 18988920, 23894614, 16902401, 34972249, 23761400
- ACTG2 (actin gamma 2, smooth muscle): ExTRI2, GEREDB (0 up, 2 down); PMID 15788410, 19861282, 20628268, 18992195, 18065393, 17475816, 16628634, 11712667
- ADH1A (alcohol dehydrogenase 1A (class I), alpha polypeptide): ExTRI2 (1 up, 1 down); PMID 21386907, 20129692
- AHR (aryl hydrocarbon receptor): ExTRI2 (1 up, 1 down); PMID 26818761
- AKT1 (AKT serine/threonine kinase 1): ExTRI2 (1 up, 2 down); PMID 29886060, 22421218, 32971298
- ALPP (alkaline phosphatase, placental): ExTRI2 (0 up, 2 down); PMID 16728240, 32146478
- ARG1 (arginase 1): ExTRI2; PMID 25612247
- ASIC3 (acid sensing ion channel subunit 3): ExTRI2; PMID 18466073
- ATF4 (activating transcription factor 4): ExTRI2; PMID 28300830
- BATF3 (basic leucine zipper ATF-like transcription factor 3): ExTRI2; PMID 28167776
- BGLAP (bone gamma-carboxyglutamate protein): ExTRI2 (0 up, 2 down); PMID 30338786, 32146478
- BGN (biglycan): ExTRI2 (1 up, 1 down); PMID 12538652, 12140283
- BMP2 (bone morphogenetic protein 2): ExTRI2 (1 up, 2 down); PMID 36134711, 21049555
- CASP3 (caspase 3): ExTRI2 (1 up, 2 down); PMID 15963949, 29278748, 12234288
- CCL17 (C-C motif chemokine ligand 17): ExTRI2; PMID 12615364
- CCL2 (C-C motif chemokine ligand 2): ExTRI2 (0 up, 2 down); PMID 16902401, 17475816
- CCN2 (cellular communication network factor 2): ExTRI2, GEREDB (9 up, 17 down); PMID 17657819, 19959709, 20222112, 19667256, 21054221, 24090133, 16902401, 19397700 and 7 more
- CCNA2 (cyclin A2): ExTRI2 (0 up, 2 down); PMID 37350664, 15811853
- CCND1 (cyclin D1): ExTRI2 (1 up, 5 down); PMID 15922743, 24639504, 25532569, 24619961, 31499015, 16287485
- CD44 (CD44 molecule (IN blood group)): ExTRI2; PMID 34905511
- CDC42 (cell division cycle 42): ExTRI2 (1 up, 1 down); PMID 15075243, 16775010
- CDH2 (cadherin 2): ExTRI2, GEREDB (2 up, 6 down); PMID 16333029, 20738806, 25333457, 26807862, 30914199, 34577558
- CDK1 (cyclin dependent kinase 1): ExTRI2, TRRUST, TFactS, GEREDB, NTNU Curated (1 up, 6 down); PMID 15023526, 11180003
- CDK4 (cyclin dependent kinase 4): ExTRI2; PMID 15922743
- CDKN1A (cyclin dependent kinase inhibitor 1A): ExTRI2, TRRUST, GEREDB, NTNU Curated (1 up, 12 down); PMID 15555279, 20104486, 10878024, 11180003, 15922743, 15963949, 12185267, 24619961 and 6 more
- CDKN1B (cyclin dependent kinase inhibitor 1B): ExTRI2; PMID 12605052
- CDKN1C (cyclin dependent kinase inhibitor 1C): ExTRI2; PMID 11152674
- CDKN2B (cyclin dependent kinase inhibitor 2B): ExTRI2, TRRUST (0 up, 3 down); PMID 15555279, 19875456
- CHI3L1 (chitinase 3 like 1): ExTRI2; PMID 26779637
- CITED2 (Cbp/p300 interacting transactivator with ED-rich tail 2): ExTRI2; PMID 16675452
- CLDN2 (claudin 2): ExTRI2; PMID 32314188
- CLDN4 (claudin 4): ExTRI2 (0 up, 3 down); PMID 32314188
- COL1A1 (collagen type I alpha 1 chain): ExTRI2, TFactS, GEREDB (2 up, 6 down); PMID 11279127, 15788410, 11920680, 31412137, 31081069, 27717618, 25060766, 32064648
- COL1A2 (collagen type I alpha 2 chain): ExTRI2, TFactS, NTNU Curated (5 up, 12 down); PMID 11279127, 19397700, 9886263, 14722617, 19641518, 17459242, 11912247, 14520013 and 5 more
- COL3A1 (collagen type III alpha 1 chain): ExTRI2, TFactS (0 up, 4 down); PMID 11279127, 27717618, 19397700
- COL5A2 (collagen type V alpha 2 chain): TFactS; PMID 11279127
- COL6A2 (collagen type VI alpha 2 chain): TFactS; PMID 11279127
- COL6A3 (collagen type VI alpha 3 chain): TFactS; PMID 11279127
- CTNNB1 (catenin beta 1): ExTRI2, TFactS (3 up, 4 down); PMID 1568439, 15684397, 19018011, 15708859, 30562743, 16775010, 29163854, 16950122 and 2 more
- CXCR4 (C-X-C motif chemokine receptor 4): ExTRI2 (1 up, 1 down); PMID 24343358, 17332363
- CYP17A1 (cytochrome P450 family 17 subfamily A member 1): ExTRI2, NTNU Curated (0 up, 2 down); PMID 17786540
- DCTN6 (dynactin subunit 6): ExTRI2; PMID 21883230, 15811853
- DDIT3 (DNA damage inducible transcript 3): ExTRI2; PMID 28300830
- DEPTOR (DEP domain containing MTOR interacting protein): ExTRI2; PMID 23362262
- DES (desmin): ExTRI2; PMID 33842605
- E2F1 (E2F transcription factor 1): ExTRI2, GEREDB (0 up, 2 down); PMID 15023526
- EIF2AK2 (eukaryotic translation initiation factor 2 alpha kinase 2): ExTRI2; PMID 28300830
- EIF2AK3 (eukaryotic translation initiation factor 2 alpha kinase 3): ExTRI2; PMID 28465657
- ERBB2 (erb-b2 receptor tyrosine kinase 2): ExTRI2; PMID 34905511
- FBXO32 (F-box protein 32): ExTRI2; PMID 27440729
- FGF2 (fibroblast growth factor 2): ExTRI2; PMID 23217002
- FGFR1 (fibroblast growth factor receptor 1): ExTRI2; PMID 12586333
- FN1 (fibronectin 1): ExTRI2, NTNU Curated (2 up, 13 down); PMID 12207925, 19397700, 22876112, 19015026, 33842605, 17481939, 33961834, 17459242 and 6 more
- FOXP3 (forkhead box P3): ExTRI2 (0 up, 3 down); PMID 28003811, 17675459, 31952907
- GAST (gastrin): ExTRI2, NTNU Curated (0 up, 9 down); PMID 21445336
- GFAP (glial fibrillary acidic protein): ExTRI2; PMID 33842605
- GLA (galactosidase alpha): ExTRI2 (0 up, 2 down); PMID 17978583, 20157612
- HAMP (hepcidin antimicrobial peptide): ExTRI2, GEREDB, NTNU Curated (0 up, 12 down); PMID 20040761, 29575577, 22960056, 32565019, 24752529, 22847740
- HES1 (hes family bHLH transcription factor 1): ExTRI2; PMID 33264418
- HGF (hepatocyte growth factor): ExTRI2; PMID 26621452
- HIF1A (hypoxia inducible factor 1 subunit alpha): ExTRI2 (1 up, 1 down); PMID 23994637, 36950834
- HMOX1 (heme oxygenase 1): ExTRI2, TRRUST, TFactS, GEREDB (3 up, 7 down); PMID 11018038, 22421218, 23661026, 19674192, 27780942, 29886060
- ICAM1 (intercellular adhesion molecule 1): ExTRI2 (0 up, 4 down); PMID 19096081, 15752249, 20980457, 17475816
- ID1 (inhibitor of DNA binding 1): ExTRI2 (0 up, 3 down); PMID 16628634, 22383537, 37628739
- IDO1 (indoleamine 2,3-dioxygenase 1): ExTRI2; PMID 28167776
- IFI27 (interferon alpha inducible protein 27): ExTRI2; PMID 16170025
- IGFBP5 (insulin like growth factor binding protein 5): ExTRI2; PMID 11598109
- IL11 (interleukin 11): ExTRI2 (1 up, 1 down); PMID 17332363
- IL17A (interleukin 17A): ExTRI2 (0 up, 2 down); PMID 24480808, 27731365
- IL1B (interleukin 1 beta): ExTRI2 (1 up, 9 down); PMID 23894614, 23301086, 32393780, 29777793, 15752249, 17704451, 30450102, 20980457 and 2 more
- IL1R1 (interleukin 1 receptor type 1): ExTRI2 (2 up, 1 down); PMID 27473228, 20171181
- IL22 (interleukin 22): ExTRI2 (1 up, 1 down); PMID 26818761, 37211203
- IL25 (interleukin 25): ExTRI2 (0 up, 2 down); PMID 20944558
- IRF8 (interferon regulatory factor 8): ExTRI2 (1 up, 1 down); PMID 17429842, 28167776
- KRT14 (keratin 14): ExTRI2, TRRUST, TFactS, GEREDB (0 up, 4 down); PMID 15023526
- LGALS4 (galectin 4): ExTRI2 (0 up, 2 down); PMID 24369345, 26555259
- MAFA (MAF bZIP transcription factor A): ExTRI2, GEREDB (0 up, 2 down); PMID 16435884
- MAPK1 (mitogen-activated protein kinase 1): ExTRI2 (3 up, 2 down); PMID 17096210, 24090133, 15922743, 21944279
- MEN1 (menin 1): ExTRI2, GEREDB (0 up, 2 down); PMID 16435884
- MET (MET proto-oncogene, receptor tyrosine kinase): ExTRI2, TRRUST, TFactS (2 up, 1 down); PMID 15339794
- MMP12 (matrix metallopeptidase 12): ExTRI2; PMID 10973958
- MMP2 (matrix metallopeptidase 2): ExTRI2, GEREDB (3 up, 9 down); PMID 15632190, 14761601, 24343358, 14761603, 21883230, 16007121, 36859314
- MMP9 (matrix metallopeptidase 9): ExTRI2, GEREDB (3 up, 9 down); PMID 15855641, 22033246, 15086314, 23661026, 22326534, 36859314, 24343358, 22433854 and 1 more
- MSTN (myostatin): ExTRI2, GEREDB, NTNU Curated (0 up, 5 down); PMID 16110474, 25854148
- MTA1 (metastasis associated 1): ExTRI2; PMID 29888254, 17469181
- MUC4 (mucin 4, cell surface associated): ExTRI2, TFactS, NTNU Curated (0 up, 2 down); PMID 15184872, 12668667
- MYC (MYC proto-oncogene, bHLH transcription factor): ExTRI2, TRRUST, GEREDB (4 up, 5 down); PMID 15555279, 15922743, 24259667, 37350664, 24619961
- MYLK3 (myosin light chain kinase 3): ExTRI2; PMID 35137923
- NOS2 (nitric oxide synthase 2): ExTRI2 (1 up, 2 down); PMID 15752249, 27780942, 17475816
- PARP1 (poly(ADP-ribose) polymerase 1): ExTRI2; PMID 25532569
- PAX2 (paired box 2): ExTRI2 (0 up, 2 down); PMID 29928489
- PCNA (proliferating cell nuclear antigen): ExTRI2; PMID 22673292
- PDCD4 (programmed cell death 4): ExTRI2; PMID 16682950
- PMEPA1 (prostate transmembrane protein, androgen induced 1): ExTRI2, GEREDB (1 up, 1 down); PMID 20610632
- POMC (proopiomelanocortin): ExTRI2; PMID 31394504, 32971298
- POSTN (periostin): ExTRI2; PMID 29433908
- PROM1 (prominin 1): ExTRI2, GEREDB (0 up, 2 down); PMID 20196115
- RAC1 (Rac family small GTPase 1): ExTRI2; PMID 23475202
- RECK (reversion inducing cysteine rich protein with kazal motifs): ExTRI2 (0 up, 2 down); PMID 18300271, 18319621
- RHOA (ras homolog family member A): ExTRI2; PMID 15075243
- RUNX2 (RUNX family transcription factor 2): ExTRI2 (1 up, 12 down); PMID 33068010, 30338786, 31106445, 27192628, 29350343, 32146478, 31091349, 34562440
- SCD (stearoyl-CoA desaturase): ExTRI2; PMID 11677241
- SCX (scleraxis bHLH transcription factor): ExTRI2; PMID 36859314
- SERPINE1 (serpin family E member 1): ExTRI2, NTNU Curated (0 up, 8 down); PMID 17438144, 18762808, 17851465, 14609530, 19223683, 18992714, 24433558, 22383537 and 1 more
- SIRT1 (sirtuin 1): ExTRI2 (1 up, 1 down); PMID 30147698
- SKIL (SKI like proto-oncogene): ExTRI2; PMID 23872350
- SMAD1 (SMAD family member 1): ExTRI2 (0 up, 2 down); PMID 21049555, 29907569
- SMAD2 (SMAD family member 2): ExTRI2 (4 up, 15 down); PMID 21054221, 10085121, 16944602, 24500776, 10995749, 12039975, 10781941, 12753288 and 9 more
- SMAD3 (SMAD family member 3): ExTRI2, SIGNOR (3 up, 22 down); PMID 30017632, 22751114, 10781941, 19995910, 29375271, 29695252, 21659760, 22835454 and 17 more
- SMAD4 (SMAD family member 4): ExTRI2; PMID 31968593, 15817471
- SMAD5 (SMAD family member 5): ExTRI2; PMID 29907569
- SMURF2 (SMAD specific E3 ubiquitin protein ligase 2): ExTRI2 (2 up, 3 down); PMID 15862290, 24511990, 32392721, 17719543, 31554791
- SNAI1 (snail family transcriptional repressor 1): ExTRI2 (0 up, 2 down); PMID 26138318, 27133302
- SNAI2 (snail family transcriptional repressor 2): ExTRI2; PMID 26138318
- SOX17 (SRY-box transcription factor 17): ExTRI2; PMID 25908864
- SOX9 (SRY-box transcription factor 9): ExTRI2 (0 up, 2 down); PMID 33588941, 18644788
- SP1 (Sp1 transcription factor): ExTRI2; PMID 24511990
- SP7 (Sp7 transcription factor): ExTRI2; PMID 32146478
- SPP1 (secreted phosphoprotein 1): ExTRI2 (1 up, 2 down); PMID 19096081, 24343358, 17332363
- TAGLN (transgelin): ExTRI2, NTNU Curated (0 up, 2 down); PMID 14654367
- TERT (telomerase reverse transcriptase): ExTRI2, NTNU Curated (1 up, 1 down); PMID 16785237
- TFEB (transcription factor EB): ExTRI2; PMID 37413899
- TGFB1 (transforming growth factor beta 1): ExTRI2, TRRUST (6 up, 31 down); PMID 19214138, 23633623, 23018346, 28847751, 17851465, 25811233, 15855641, 22363627 and 29 more
- TGFB2 (transforming growth factor beta 2): ExTRI2, GEREDB (1 up, 7 down); PMID 19385040, 15855641, 23154975, 23595375, 14722222, 34577558
- TGFBR1 (transforming growth factor beta receptor 1): ExTRI2, TRRUST, TFactS (1 up, 12 down); PMID 15221015, 18725536, 22624557, 22383537, 23027871, 22706160, 35484112, 32545415 and 3 more
- THBD (thrombomodulin): ExTRI2; PMID 12407115
- TIMP2 (TIMP metallopeptidase inhibitor 2): ExTRI2, GEREDB (1 up, 2 down); PMID 14761601, 14761603
- TNF (tumor necrosis factor): ExTRI2 (3 up, 9 down); PMID 23894614, 19096081, 36282601, 23301086, 29777793, 17704451, 20980457, 15752249 and 4 more
- TNFSF13B (TNF superfamily member 13b): ExTRI2, CytReg, NTNU Curated (1 up, 1 down); PMID 18334541
- TRIB3 (tribbles pseudokinase 3): NTNU Curated; PMID 21189329
- TRIM63 (tripartite motif containing 63): ExTRI2; PMID 27440729
- TSLP (thymic stromal lymphopoietin): ExTRI2; PMID 17959543
- USP26 (ubiquitin specific peptidase 26): ExTRI2; PMID 28381482
- VDR (vitamin D receptor): ExTRI2 (0 up, 2 down); PMID 10224044
- VEGFA (vascular endothelial growth factor A): ExTRI2, GEREDB, NTNU Curated (4 up, 7 down); PMID 15855641, 20631490, 16902401, 23217002, 28465657, 15253713, 15187003
- VIM (vimentin): ExTRI2; PMID 26807862
- YAP1 (Yes1 associated transcriptional regulator): ExTRI2 (0 up, 2 down); PMID 33763375
- ZFYVE9 (zinc finger FYVE-type containing 9): ExTRI2 (0 up, 3 down); PMID 32283253

Targets with no sign in the literature, given a negative sign by the database's default rules (14):
- TBX1 (T-box transcription factor 1): ExTRI2; PMID 23011393
- CCR6 (C-C motif chemokine receptor 6): ExTRI2; PMID 30137309
- GDF15 (growth differentiation factor 15): ExTRI2; PMID 36918405
- PPP3CA (protein phosphatase 3 catalytic subunit alpha): ExTRI2; PMID 15955090
- RNMT (RNA guanine-7 methyltransferase): TFactS
- CYLD (CYLD lysine 63 deubiquitinase): ExTRI2; PMID 26982322
- APC (APC regulator of Wnt signaling pathway): ExTRI2, NTNU Curated; PMID 22496417
- NDRG1 (N-myc downstream regulated 1): ExTRI2; PMID 28498432
- TGFA (transforming growth factor alpha): ExTRI2; PMID 14633701
- LCK (LCK proto-oncogene, Src family tyrosine kinase): ExTRI2; PMID 11934870
- PELI1 (pellino E3 ubiquitin protein ligase 1): ExTRI2; PMID 20171181
- SPARC (secreted protein acidic and cysteine rich): ExTRI2; PMID 30535438
- EGR1 (early growth response 1): ExTRI2; PMID 17200022
- ADAMTS5 (ADAM metallopeptidase with thrombospondin type 1 motif 5): ExTRI2; PMID 25811233
